TRNA-queuosine biosynthesis in Salmonella dublin (strain CT_02021853)

Class: tRNA modification

Member: S-adenosylmethionine:tRNA ribosyltransferase-isomerase, gene queA (SeD_A0444), UniProt B5FKQ9, EC 2.4.99.17
  7-aminomethyl-7-carbaguanosine(34) in tRNA + S-adenosyl-L-methionine = epoxyqueuosine(34) in tRNA + adenine + L-methionine + 2 H(+) [RHEA:32155]
  Location: Cytoplasm
  Function: Transfers and isomerizes the ribose moiety from AdoMet to the 7-aminomethyl group of 7-deazaguanine (preQ1-tRNA) to give epoxyqueuosine (oQ-tRNA).
  Evidence for the pathway: by sequence model
Member: NADPH-dependent 7-cyano-7-deazaguanine reductase, gene queF (SeD_A3290), UniProt B5FTX0, EC 1.7.1.13
  7-aminomethyl-7-carbaguanine + 2 NADP(+) = 7-cyano-7-carbaguanine + 2 NADPH + 3 H(+) [RHEA:13409]
  Location: Cytoplasm
  Function: Catalyzes the NADPH-dependent reduction of 7-cyano-7-deazaguanine (preQ0) to 7-aminomethyl-7-deazaguanine (preQ1).
  Evidence for the pathway: by sequence model
Member: Queuine tRNA-ribosyltransferase, gene tgt (SeD_A0445), UniProt B5FKR0, EC 2.4.2.29
  7-aminomethyl-7-carbaguanine + guanosine(34) in tRNA = 7-aminomethyl-7-carbaguanosine(34) in tRNA + guanine [RHEA:24104]
  Cofactors: Zn(2+)
  Evidence for the pathway: by sequence model
